Organism: Ectopseudomonas mendocina (strain ymp) (Pseudomonas mendocina)

Sub-pathway: L-glutamate and succinate from L-arginine
Step 2 of 5: N-succinylarginine dihydrolase, gene astB (Pmen_2907), UniProt A4XWE6, EC 3.5.3.23
  N(2)-succinyl-L-arginine + 2 H2O + 2 H(+) = N(2)-succinyl-L-ornithine + 2 NH4(+) + CO2 [RHEA:19533]
  Evidence for the pathway: by sequence model
Step 4 of 5: N-succinylglutamate 5-semialdehyde dehydrogenase, gene astD (Pmen_2908), UniProt A4XWE7, EC 1.2.1.71
  N-succinyl-L-glutamate 5-semialdehyde + NAD(+) + H2O = N-succinyl-L-glutamate + NADH + 2 H(+) [RHEA:10812]
  Function: Catalyzes the NAD-dependent reduction of succinylglutamate semialdehyde into succinylglutamate.
  Evidence for the pathway: by sequence model
Step 5 of 5: Succinylglutamate desuccinylase, gene astE (Pmen_2905), UniProt A4XWE4, EC 3.5.1.96
  N-succinyl-L-glutamate + H2O = L-glutamate + succinate [RHEA:15169]
  Cofactors: Zn(2+)
  Function: Transforms N(2)-succinylglutamate into succinate and glutamate.
  Evidence for the pathway: by sequence model

Pathway: L-arginine degradation via AST pathway (amino-acid degradation) in Ectopseudomonas mendocina (strain ymp) (Pseudomonas mendocina).
